Signalling family: THBS signalling
Organism: Homo sapiens
Source: CellChatDB v2

Ligand -> receptor pairs (+ joins subunits):
1. THBS1 -> ITGA3+ITGB1 (ecm-receptor; KEGG: hsa04512)
2. THBS2 -> ITGA3+ITGB1 (ecm-receptor; KEGG: hsa04512)
3. THBS3 -> ITGA3+ITGB1 (ecm-receptor; KEGG: hsa04512)
4. THBS4 -> ITGA3+ITGB1 (ecm-receptor; KEGG: hsa04512)
5. COMP -> ITGA3+ITGB1 (ecm-receptor; KEGG: hsa04512)
6. THBS1 -> ITGAV+ITGB3 (ecm-receptor; KEGG: hsa04512)
7. THBS2 -> ITGAV+ITGB3 (ecm-receptor; KEGG: hsa04512)
8. THBS3 -> ITGAV+ITGB3 (ecm-receptor; KEGG: hsa04512)
9. THBS4 -> ITGAV+ITGB3 (ecm-receptor; KEGG: hsa04512)
10. COMP -> ITGAV+ITGB3 (ecm-receptor; KEGG: hsa04512)
11. THBS1 -> SDC1 (ecm-receptor; KEGG: hsa04512)
12. THBS2 -> SDC1 (ecm-receptor; KEGG: hsa04512)
13. THBS3 -> SDC1 (ecm-receptor; KEGG: hsa04512)
14. THBS4 -> SDC1 (ecm-receptor; KEGG: hsa04512)
15. COMP -> SDC1 (ecm-receptor; KEGG: hsa04512)
16. THBS1 -> SDC4 (ecm-receptor; KEGG: hsa04512)
17. THBS2 -> SDC4 (ecm-receptor; KEGG: hsa04512)
18. THBS3 -> SDC4 (ecm-receptor; KEGG: hsa04512)
19. THBS4 -> SDC4 (ecm-receptor; KEGG: hsa04512)
20. COMP -> SDC4 (ecm-receptor; KEGG: hsa04512)
21. THBS1 -> CD36 (ecm-receptor; KEGG: hsa04512)
22. THBS2 -> CD36 (ecm-receptor; KEGG: hsa04512)
23. THBS3 -> CD36 (ecm-receptor; KEGG: hsa04512)
24. THBS4 -> CD36 (ecm-receptor; KEGG: hsa04512)
25. COMP -> CD36 (ecm-receptor; KEGG: hsa04512)
26. THBS1 -> CD47 (ecm-receptor; KEGG: hsa04512)
27. THBS2 -> CD47 (ecm-receptor; KEGG: hsa04512)
28. THBS3 -> CD47 (ecm-receptor; KEGG: hsa04512)
29. THBS4 -> CD47 (ecm-receptor; KEGG: hsa04512)
30. COMP -> CD47 (ecm-receptor; KEGG: hsa04512)

Ligand-side genes: COMP (Cartilage oligomeric matrix protein); THBS1 (Thrombospondin-1); THBS2 (Thrombospondin-2); THBS3 (Thrombospondin-3); THBS4 (Thrombospondin-4)
Receptor genes: CD36 (Platelet glycoprotein 4); CD47 (Leukocyte surface antigen CD47); ITGA3 (Integrin alpha-3); ITGAV (Integrin alpha-V); ITGB1 (Integrin beta-1); ITGB3 (Integrin beta-3); SDC1 (Syndecan-1); SDC4 (Syndecan-4)